pentanoate ester + H2O = an aliphatic alcohol + pentanoate + H(+)
Rhea reaction RHEA:48436

Left side:
- pentanoate ester [valerate ester]: CHEBI:50871; formula C5H9O2R, charge 0; SMILES *OC(=O)CCCC
- H2O [water]: CHEBI:15377; formula H2O, charge 0; SMILES O
Right side:
- an aliphatic alcohol [aliphatic alcohol]: CHEBI:2571; formula HOR, charge 0; SMILES *O
- pentanoate [valerate]: CHEBI:31011; formula C5H9O2, charge -1; SMILES CCCCC(=O)[O-]
- H(+) [hydron]: CHEBI:15378; formula H, charge 1; SMILES [H+]
Reaction SMILES (left to right): *OC(=O)CCCC.[H]O[H]>>CCCCC(=O)[O-].*O.[H+]
Status: approved, chemically balanced.

Enzymes curated in Swiss-Prot (4 proteins, 2 organisms):
- Mycobacterium tuberculosis (strain ATCC 25618 / H37Rv): cut7, Carboxylesterase Culp1 (P9WP43; physiological direction left-to-right; experimental; PMID:20103719); tesA, Thioesterase TesA (P9WQD5; experimental; PMID:30292819)
- Thermobifida fusca (Thermomonospora fusca): cut_1, Cutinase cut1 (G8GER6; physiological direction left-to-right; experimental; PMID:23604968); cut2, Cutinase cut2 (Q6A0I4; physiological direction left-to-right; experimental; PMID:23604968)

Literature: PMID:20103719, PMID:30292819
